LPS lipid A biosynthesis in Thiobacillus denitrificans (strain ATCC 25259 / T1)

Class: Bacterial outer membrane biogenesis

Member: Bifunctional protein GlmU, gene glmU (Tbd_2794), UniProt Q3SF69, EC 2.7.7.23, 2.3.1.157
  alpha-D-glucosamine 1-phosphate + acetyl-CoA = N-acetyl-alpha-D-glucosamine 1-phosphate + CoA + H(+) [RHEA:13725]
  N-acetyl-alpha-D-glucosamine 1-phosphate + UTP + H(+) = UDP-N-acetyl-alpha-D-glucosamine + diphosphate [RHEA:13509]
  Cofactors: Mg(2+)
  Location: Cytoplasm
  Evidence for the pathway: by sequence model
Member: Lipid-A-disaccharide synthase, gene lpxB (Tbd_0798), UniProt Q3SKM8, EC 2.4.1.182
  a lipid X + a UDP-2-N,3-O-bis[(3R)-3-hydroxyacyl]-alpha-D-glucosamine = a lipid A disaccharide + UDP + H(+) [RHEA:67828]
  Evidence for the pathway: by sequence model
Member: UDP-3-O-acylglucosamine N-acyltransferase, gene lpxD (Tbd_0795), UniProt Q3SKN1, EC 2.3.1.191
  a UDP-3-O-[(3R)-3-hydroxyacyl]-alpha-D-glucosamine + a (3R)-hydroxyacyl-[ACP] = a UDP-2-N,3-O-bis[(3R)-3-hydroxyacyl]-alpha-D-glucosamine + holo-[ACP] + H(+) [RHEA:53836]
  Function: Catalyzes the N-acylation of UDP-3-O-acylglucosamine using 3-hydroxyacyl-ACP as the acyl donor. Is involved in the biosynthesis of lipid A, a phosphorylated glycolipid that anchors the lipopolysaccharide to the outer membrane of the cell.
  Evidence for the pathway: by sequence model
